Organism: Zea mays
Source: GreenCells
Tissue: seedling

Published markers (3):
- Zm00001d013603:  -; https://doi.org/10.1016/j.cell.2021.04.014
- Zm00001d017729:  -; https://doi.org/10.1016/j.cell.2021.04.014
- Zm00001d018929:  -; https://doi.org/10.1016/j.cell.2021.04.014

Cell type: Phloem_seive_element_precursors, protophloem_seive_element, seedling
